Caption: Starvation increases the secretion of glucagon into the portal circulation. At the liver, glucagon binds to the glucagon receptor (GR) triggering a signaling cascade resulting in the activation of the PKA and EPAC branches of the cAMP pathway. Activation of PKA and EPAC stimulates FGF21 secretion via a translational and/or posttranslational mechanism. Additional components of the glucagon pathway regulating FGF21 secretion include P38 MAPK and AMPK; these proteins function downstream of PKA and/or EPAC. Glucagon also increases FGF21 secretion via a pretranslational mechanism, and this effect is unmasked by the presence of insulin. Activation of Akt may play a role in mediating the effect of glucagon and insulin on FGF21 gene expression. The activation of PPARα also contributes to the starvation-induced increase in FGF21 gene expression. IR: insulin receptor.
Paper: Glucagon Stimulates Hepatic FGF21 Secretion through a PKA- and EPAC-Dependent Posttranscriptional Mechanism. Holly A. Cyphert, et al. PLoS One. 2014;9(4):e94996. PMC3986400, F9
Pathway figure: Glucagon Stimulates Hepatic FGF21 Secretion through a PKA- and EPAC-Dependent Posttranscriptional Mechanism
